microRNA: mmu-miR-138-5p
Species: Mus musculus
Database: miRTarBase
Content: experimentally tested microRNA to target interactions; genes are those of the organism named

Repressed targets with strong evidence (7):
- Kdm6b (KDM1 lysine (K)-specific demethylase 6B): Luciferase reporter assay, qRT-PCR, Western blot (site CTAGTCCGCCCACGCTGGGCGCGGCGGGGCCACCAGCACACGCCTA); PMID 20833714
- Jun (Jun proto-oncogene, AP-1 transcription factor subunit): Luciferase reporter assay, Microarray; PMID 22792185
- Sirt1 (sirtuin 1): ChIP-seq, Immunofluorescence, Luciferase reporter assay, qRT-PCR, Western blot; Luciferase reporter assay (site GUGGUCG); PMID 23796896, 28236278, 26079878; Luciferase reporter assay, Western blot; Luciferase reporter assay, qRT-PCR, Western blot; PMID 28236278, 26079878
- Sox2 (SRY (sex determining region Y)-box 2): Luciferase reporter assay, Microarray; PMID 22792185
- Trp53 (transformation related protein 53): Luciferase reporter assay, qRT-PCR, Western blot (site cauCCCG - UCCCCAUCACCAGCc, cauCCCG- UCCCCAUGTGGTCGc); PMID 22696098
- Egr2 (early growth response 2): Luciferase reporter assay, Microarray; PMID 22792185
- Birc5 (baculoviral IAP repeat-containing 5): , qRT-PCR, Western blot; PMID 27978829

Weak evidence from HITS-CLIP, PMID 21258322 (3):
Gas2l3 Glyctk Nf2

Weak evidence from HITS-CLIP, PMID 23142080 (2):
Fam168b Pdik1l

Weak evidence from RNA-seq, PMID 37520581 (1):
Cd274
